A KEGG ortholog group

## Reactions catalysed
- 100-1 + dTDP-D-olivose <=> Urdamycin B + dTDP (R06660)
- 104-2 + dTDP-beta-L-rhodinose + dTDP-D-olivose <=> 124-1 + 2 dTDP (R06662)
- Urdamycinone F + 2 dTDP-beta-L-rhodinose + dTDP-D-olivose <=> Urdamycin F + 3 dTDP (R06664)
- Urdamycin G + dTDP-D-olivose <=> Urdamycin A + dTDP (R06668)

## Pathways
- Biosynthesis of type II polyketide products (map01057)
- Biosynthesis of secondary metabolites (map01110)

This ortholog is glycosyltransferase.
KEGG ortholog K15939
Symbol: urdGT1b
EC: 2.4.1.-

## Cross-references
- CAZy: GT1

## References
- Trefzer A et al. Function of glycosyltransferase genes involved in urdamycin A biosynthesis. Chem Biol 7:133-42 (2000) doi:10.1016/S1074-5521(00)00079-X
- Hoffmeister D et al. Two sequence elements of glycosyltransferases involved in urdamycin biosynthesis are responsible for substrate specificity and enzymatic activity. Chem Biol 8:557-67 (2001) doi:10.1016/S1074-5521(01)00039-4
